Class: catalytic receptor

Ligands:
- Approved drug: gilteritinib (inhibitor, inhibition; pIC50 8.8; human; PMID 27908881)
- Approved drug: lorlatinib (inhibitor, inhibition; pKi 11.3; human)
- Approved drug: repotrectinib (inhibitor, inhibition; pIC50 10.1; human; IC50 for ROS1G2032R is 0.5 nM, and for ROS1D2033N is 0.2 nM; PMID 30093503)
- Approved drug: taletrectinib (inhibitor, inhibition; pIC50 9.7; human; PMID 31399568)
- Approved drug: zidesamtinib (inhibitor, inhibition; pKi 7.3; human)
- Approved drug: zidesamtinib (inhibitor, inhibition; pIC50 9.1; human; PMID 36511802)
- compound 8e [PMID: 24432909] (inhibitor, inhibition; pKi 10.7; human; PMID 24432909)
- fudotinib (inhibitor, inhibition, selective; pIC50 9.4; human; PMID 42030931)
- fudotinib (inhibitor, inhibition, selective; pIC50 9.5; human; PMID 42030931)

Target: c-ros oncogene 1, receptor tyrosine kinase
Family: Type XVII RTKs: ROS receptors
Genes: human ROS1; mouse Ros1; rat Ros1